EC 3.5.1.32: hippurate hydrolase

Other names: Benzoylglycine amidohydrolase; Hippuricase
Class: Hydrolases (EC 3.-.-.-) > Acting on carbon-nitrogen bonds, other than peptide bonds (EC 3.5.-.-) > In linear amides (EC 3.5.1.-)
Reaction catalysed:
- N-benzoylglycine + H2O = benzoate + glycine
Rhea reactions: N-benzoylglycine + H2O = benzoate + glycine (RHEA:10424)
Comments:
- Acts on various N-benzoylamino acids.

Swiss-Prot proteins (1 in 1 organisms):
- Campylobacter jejuni subsp. jejuni serotype O:2 (strain ATCC 700819 / NCTC 11168): hipO (P45493)
